1'-[1,2-diacyl-sn-glycero-3-phospho],3'-[1-acyl-sn-glycero-3-phospho]-glycerol (cpd40181) in ModelSEED biochemistry

formula C12H17O16P2R3, charge -2; SMILES *C(=O)OC[C@@H](O)COP(=O)([O-])OCC(O)COP(=O)([O-])OC[C@@H](COC(*)=O)OC(*)=O

Synonyms: 2-MLCL; 2-monolysocardiolipin; monolysocardiolipin(2-)

ChEBI 64743

Formed in:
- H2O + a cardiolipin <=> Carboxylic acid + 1'-[1,2-diacyl-sn-glycero-3-phospho],3'-[1-acyl-sn-glycero-3-phospho]-glycerol (rxn50116)
- an acyl-CoA + 1',3'-bis-[1-acyl-sn-glycero-3-phospho]-glycerol <=> CoA + 1'-[1,2-diacyl-sn-glycero-3-phospho],3'-[1-acyl-sn-glycero-3-phospho]-glycerol (rxn50986)
- H2O + 1'-[1-acyl-2-(9-hydroxy-(10E,12Z)-octadecadienoyl)-sn-glycero-3-phospho]-3'-[1,2-diacyl-sn-glycero-3-phospho]-glycerol <=> H+ + 9-OH-18:2-10t,12c + 1'-[1,2-diacyl-sn-glycero-3-phospho],3'-[1-acyl-sn-glycero-3-phospho]-glycerol (rxn56277)
Consumed in:
- a 1,2-diacyl-sn-glycero-3-phosphocholine + 1'-[1,2-diacyl-sn-glycero-3-phospho],3'-[1-acyl-sn-glycero-3-phospho]-glycerol <=> a 1-acyl-sn-glycero-3-phosphocholine + a cardiolipin (rxn50231)
- an acyl-CoA + 1'-[1,2-diacyl-sn-glycero-3-phospho],3'-[1-acyl-sn-glycero-3-phospho]-glycerol <=> CoA + a cardiolipin (rxn50427)
- a 1,2-diacyl-sn-glycero-3-phosphoethanolamine + 1'-[1,2-diacyl-sn-glycero-3-phospho],3'-[1-acyl-sn-glycero-3-phospho]-glycerol <=> a cardiolipin + a 1-acyl-sn-glycero-3-phosphoethanolamine (rxn50428)
- Oleoyl-CoA + 1'-[1,2-diacyl-sn-glycero-3-phospho],3'-[1-acyl-sn-glycero-3-phospho]-glycerol <=> CoA + 1'-[1,2-diacyl-sn-glycero-3-phospho],3'-[1-acyl,2-(9Z)-octadecenoyl-sn-glycero-3-phospho]-glycerol (rxn50686)
- Linoleoyl-CoA + 1'-[1,2-diacyl-sn-glycero-3-phospho],3'-[1-acyl-sn-glycero-3-phospho]-glycerol <=> CoA + 1'-[1,2-diacyl-sn-glycero-3-phospho],3'-[1-acyl,2-(9Z,12Z)-octadecadienoyl-sn-glycero-3-phospho]-glycerol (rxn50699)
- Lauroyl-CoA + 1'-[1,2-diacyl-sn-glycero-3-phospho],3'-[1-acyl-sn-glycero-3-phospho]-glycerol <=> CoA + 1'-[1,2-diacyl-sn-glycero-3-phospho],3'-[1-acyl,2-dodecanoyl-sn-glycero-3-phospho]-glycerol (rxn50700)
- Octanoyl-CoA + 1'-[1,2-diacyl-sn-glycero-3-phospho],3'-[1-acyl-sn-glycero-3-phospho]-glycerol <=> CoA + 1'-[1,2-diacyl-sn-glycero-3-phospho],3'-[1-acyl,2-octanoyl-sn-glycero-3-phospho]-glycerol (rxn50840)
- Palmitoyl-CoA + 1'-[1,2-diacyl-sn-glycero-3-phospho],3'-[1-acyl-sn-glycero-3-phospho]-glycerol <=> CoA + 1'-[1,2-diacyl-sn-glycero-3-phospho],3'-[1-acyl,2-hexadecanoyl-sn-glycero-3-phospho]-glycerol (rxn50842)
- Arachidonyl-CoA + 1'-[1,2-diacyl-sn-glycero-3-phospho],3'-[1-acyl-sn-glycero-3-phospho]-glycerol <=> CoA + 1'-[1,2-diacyl-sn-glycero-3-phospho],3'-[1-acyl,2-(5Z,8Z,11Z,14Z)-eicosatetraenoyl-sn-glycero-3-phospho]-glycerol (rxn50843)
- H2O + 1'-[1,2-diacyl-sn-glycero-3-phospho],3'-[1-acyl-sn-glycero-3-phospho]-glycerol <=> Carboxylic acid + 1',3'-bis-[1-acyl-sn-glycero-3-phospho]-glycerol (rxn51948)
- 2 1'-[1,2-diacyl-sn-glycero-3-phospho],3'-[1-acyl-sn-glycero-3-phospho]-glycerol <=> a cardiolipin + 1',3'-bis-[1-acyl-sn-glycero-3-phospho]-glycerol (rxn56396)